A human disease entry

[Pathogens]
Trichomonas vaginalis
Trichomonas foetus

[Drugs]
Metronidazole
Tinidazole
Secnidazole

The disease described above: Trichomoniasis
KEGG disease H00812
Category: Parasitic infectious disease

Trichomoniasis is the most common curable sexually transmitted infection caused by a motile flagellate protozoan parasite. Women with trichomoniasis have a wide spectrum of symptoms, ranging from a relatively asymptomatic state in one-third of cases to severe irritation and inflammation. Several complications associated with adverse pregnancy outcomes have been reported.

[Classification]
Human diseases in ICD-11 classification > 01 Certain infectious or parasitic diseases > Predominantly sexually transmitted infections > 1A92  Trichomoniasis
Genome-based classification of infectious diseases > Parasitic infections (protists) > Infections caused by Metamonada

[Cross-references]
ICD-11: 1A92
MeSH: D014245
MedlinePlus: 001331

[References]
Harp DF and Chowdhury I. Trichomoniasis: evaluation to execution. Eur J Obstet Gynecol Reprod Biol 157:3-9 (2011) doi:10.1016/j.ejogrb.2011.02.024
Johnston VJ and Mabey DC. Global epidemiology and control of Trichomonas vaginalis. Curr Opin Infect Dis 21:56-64 (2008) doi:10.1097/QCO.0b013e3282f3d999
